New insights into pathogenesis point to HIV-1 Tat as a key vaccine target
New insights into pathogenesis point to HIV-1 Tat as a key vaccine target. Barbara Ensoli, et al. Arch Virol. 2021 Aug 14 ;166(11):2955-2974. PMC8363864, F1

Roles of extracellular Tat in HIV in virus life cycle and in the latent virus reservoir. A Stochastic oscillations of HIV-1 Tat protein expression (the Tat stochastic switch) determine the fate of HIV infection []; B Membrane-bond extracellular Tat induces CTL apoptosis []; C Extracellular Tat binds Env to form a HIV entry complex [] that increases virus infectivity and the HIV basic reproduction number (R0), thus increasing the chances of infection in tissue compartments with low-drug penetration; at the same time, extracellular Tat induces in naïve CD4+ T cells a non-classical activation pathway rendering these cells susceptible to HIV infection []; D Extracellular Tat enhances the expansion and differentiation of naïve CD4+ T cells into effector-memory cells [], thus increasing the number of cells transitioning from the activated to the resting state, a cell state that favors latent infection []; E Extracellular Tat forms chemotactic gradients [; , ] recruiting monocytes/macrophages and dendritic cells to the site of infection (51), induces the release of pro-inflammatory cytokines [–] and the maturation of dendritic cells with a Th-1 polarization []; F Tat upregulates BCL2 in CD4+ T cells, leading to increased reservoir cell survival [] while rendering these cells resistant to CTL killing []
